Caption: A schematic representation of the anticancer activity of clotrimazole using data presented herein and earlier published. The mitochondrial-bound hexokinase II enzyme converts glucose to glucose-6-phosphate in the first step of the glycolysis pathway. Clotrimazole disrupts the glycolysis pathway by the translocation of hexokinase II from the voltage-dependent anion channel on the outer mitochondrial membrane to the cytoplasm [,,]. Bax is now capable of binding to the voltage-dependent anion channel and inducing the release of cytochrome c into the cytoplasm, thereby inducing apoptosis []. The translocation of hexokinase II interferes with the glycolysis pathway and reduces ATP production []. The cell responds by arresting in late G1, thereby preventing the cells from progressing into the DNA synthesis phase []. The arrested cells are sensitive to radiation and cisplatin treatments, with an enhancement of apoptosis [].
Paper: Clotrimazole induces a late G1 cell cycle arrest and sensitizes glioblastoma cells to radiation in vitro. Hui Liu, et al. Anticancer Drugs. ;21(9):841-849. PMC3996651, F7
Pathway figure: A schematic representation of the anticancer activity of clotrimazole using data presented herein and earlier published
